Organism: Homo sapiens
Source: UniProt tissue, tissue

Members (4):
1. KIRREL1, KIRREL3, NPHS1, TMEM63C

Category: Podocytes of kidney glomeruli